MNXR182546: 2-methyl-4-amino-5-hydroxymethylpyrimidine transport (Plasma membrane)

Reaction: 4-amino-2-methyl-5-(diphosphooxymethyl)pyrimidine [side 1] = 4-amino-2-methyl-5-(diphosphooxymethyl)pyrimidine [side 2]
Mass and charge balanced. Transport between compartments.
Compounds:
- 4-amino-2-methyl-5-(diphosphooxymethyl)pyrimidine (MNXM1101289; chebi:57841), C6H8N3O7P2, charge -3, SMILES CC1=NC(N)=C(COP(=O)([O-])OP(=O)([O-])[O-])C=N1

The same reaction in each source database:
- ModelSEED rxn38726 (2-methyl-4-amino-5-hydroxymethylpyrimidine transport (Plasma membrane); 2-methyl-4-amino-5-hydroxymethylpyrimidine transport; TRANS-RXNBWI-11.ce): 4-Amino-2-methyl-5-diphosphomethylpyrimidine [outside] = 4-Amino-2-methyl-5-diphosphomethylpyrimidine [inside]
- ModelSEED rxn38786 (2-methyl-4-amino-5-hydroxymethylpyrimidine transport (Plastidial membrane); 2-methyl-4-amino-5-hydroxymethylpyrimidine transport; TRANS-RXNBWI-13.cd): 4-Amino-2-methyl-5-diphosphomethylpyrimidine [inside] = 4-Amino-2-methyl-5-diphosphomethylpyrimidine [outside]
